Enzyme: chlorate reductase
EC 1.97.1.1
Class: Oxidoreductases > Other oxidoreductases > Sole sub-subclass for oxidoreductases that do not belong in the other subclasses
Systematic name: chlorite:acceptor oxidoreductase
Also called: chlorate reductase C

[Reaction]
* reduced acceptor + chlorate = acceptor + H2O + chlorite

[Reactions in KEGG]
* Chloric acid + Reduced acceptor <=> Chlorous acid + Acceptor + H2O (R03575)

[Substrates]
* reduced acceptor; chlorate

[Products]
* acceptor; H2O; chlorite

[Comment]
* Flavins or benzylviologen can act as acceptor.

[Orthologs]
* selenate/chlorate reductase subunit alpha (serA, clrA, K17050)
* selenate/chlorate reductase subunit beta (serB, clrB, K17051)
* selenate/chlorate reductase subunit gamma (serC, clrC, K17052)

[History]
* EC 1.97.1.1 created 1978

[References]
* Azoulay E et al. [Study of chlorate-resistant mutants in Escherichia coli K 12. 3. Chlorate-reductase c of mutants chl. C-] Biochim Biophys Acta 237:579-90 (1971) PMID:4940765
